Pathway figure: Calcium pathway machinery at fertilization in echinoderms
Paper: Calcium pathway machinery at fertilization in echinoderms. Isabela Ramos, et al. Cell Calcium. ;53(1):16-23. PMC4778076, F3

Caption: Sperm contact with the egg jelly triggers production of NAADP (1), which has been implicated in vesicle membrane fusion for the acrosomal reaction (2) and/or suggested to be delivered as the activating molecule to the eggs. Sperm-egg contact (3) has been shown to trigger a NAADP-dependent Ca2+ current that activate voltage-operated Ca2+ channels (VOC) in the membrane allowing Ca2+ influx for the cortical Ca2+ flash and the membrane depolarization responsible for the fast block to polyspermy (4). Coordinately, sperm egg interaction also triggers PLC activation and IP3 production, leading to IP3 receptors activation and amplification of the Ca2+ signal to form the wave by coupling with RyR receptors via CICR (5). The Ca2+ wave triggers the exocytosis of the cortical granules leading to the elevation of the fertilization envelope (FE) (6), which works as a shield for additional sperm, the slow block to polyspermy mechanism. Additionally, TPCs in acidic vesicles are found in the egg periphery and may play a role in local Ca2+ release events triggered by NAADP. ARCs are located in secretory vesicles, cortical granules and/or the plasma membrane, and may be responsible for differential production of either cADPR or NAADP.
